probable permease of ABC transporter (PA0137)

Organism: Pseudomonas aeruginosa PAO1
Location: Cytoplasmic Membrane
General function: transport
Specific function: transporter activity

Gene Ontology
Component: membrane
Function: transporter activity
Process: transport